A compound

Properties:
* Formula: C16H24N2O15P2
* Exact mass: 546.0652
* Mol weight: 546.31

Reactions:
* this compound + L-Glutamate <=> dTDP-3-amino-3,6-dideoxy-D-glucose + 2-Oxoglutarate (R06423, EC 2.6.1.89)
* dTDP-4-oxo-6-deoxy-D-glucose <=> this compound (R06424, EC 5.3.2.4)

Pathways:
* Polyketide sugar unit biosynthesis (map00523)
* O-Antigen nucleotide sugar biosynthesis (map00541)
* Metabolic pathways (map01100)
* Biosynthesis of secondary metabolites (map01110)
* Biosynthesis of nucleotide sugars (map01250)

Modules:
* dTDP-D-mycaminose biosynthesis (M00796)
* dTDP-Qui3NAc biosynthesis, Glc-1P => dTDP-Qui3NAc (M01024)

Name of this compound: dTDP-3-oxo-6-deoxy-D-glucose
KEGG compound C11908
Also called: dTDP-3-oxo-6-deoxy-alpha-D-glucose; dTDP-3-dehydro-6-deoxy-alpha-D-glucopyranose; dTDP-3-dehydro-6-deoxy-alpha-D-glucose; dTDP-3-keto-6-deoxy-alpha-D-glucose; dTDP-3-keto-6-deoxyglucose; dTDP-6-deoxy-D-ribo-hexos-3-ulose; 3,6-Dideoxy-3-oxo-dTDP-D-glucose

Cross-references:
* PubChem: 14070
* ChEBI: 27678
* J-GLOBAL: J1.150.879K
